didymin
Electrophorus electricus, Comparative Toxicogenomics Database, MeSH C552234

Didymin results in decreased activity of protein:
- ACHE (PMID 31194956)
